Target: NAA30
Organism: Homo sapiens
Identifier: Q147X3
Protein name: N-alpha-acetyltransferase 30

Regulation collected from pathway and interaction resources:
FOXP3 (Forkhead box protein P3) regulates transcription of NAA30 [HTRIdb; PMID 20554955]
Binding partners, no direction known: NAA35 [HINT, IntAct; PMID 19398576, 33961781, 36638802]

Intercellular roles and location: intracellular